A drug

[Properties]
  Component: Magnesium sulfate, Glucose

[Efficacy]
  Antispasmodic

The drug described above: Magnesium sulfate hydrate and glucose
KEGG drug D02019
Also called: Magnesol (TN)

[Classification]
  Therapeutic category of drugs in Japan > 1  Agents affecting nervous system and sensory organs > 12  Agents affecting peripheral nervous system > 124  Antispasmodics > 1244  Magnesium salts
  Therapeutic category of drugs in Japan > 2  Agents affecting individual organs > 25  Urogenital and anal organ agents > 259  Miscellaneous > 2590  Miscellaneous

[Comment]
  Therapeutic category: 1244 2590
  Product: D02019<JP>

[Cross-references]
  PubChem: 7849081
